The molecular cascade downstream of Nodal and Activin A signalling in EpiSCs
Differential response of epiblast stem cells to Nodal and Activin signalling: a paradigm of early endoderm development in the embryo. Keren Kaufman-Francis, et al. Philos Trans R Soc Lond B Biol Sci. 2014 Dec 5;369(1657):20130550. PMC4216471, F4

A model of the molecular cascade downstream of Nodal and Activin A signalling in EpiSCs. Nodal activates Mixl1 activity via Smad and Foxh1 transactivation to induce mesendoderm progenitors in the PS. Mixl1 in turns represses Nodal expression. Foxh1 and Gsc cooperatively repress Mixl1 expression. Nodal signals via the TGF-β–Smad2/3/4 pathway and activates MAPK/RhoA/PI3K signalling. The downstream activity of these pathways dismantles the epithelial phenotype of the epiblast cells, and promotes the acquisition of a transitory mesenchymal cell state during gastrulation. Smad factors, along with Eomes, promote expression of endoderm genes (Sox17, Foxa2, Cxcr4, Gata). It is postulated that the acquisition of a mesenchymal phenotype is a pre-requisite step of the allocation of cells to the endoderm lineage in the embryo, which can be enhanced by Wnt/β-catenin signalling activity. Activin A, in contrast to Nodal, upregulates some components of the Smad-mediated cascade that promote via Id proteins the maintenance of an epithelial cell state. The omission of the mesenchymal state during Activin A induced differentiation may hamper the generation of competent endoderm cells that can differentiate into more advanced cell types. Genes identified as differentially expressed by microfluidic qPCR are shown in red. (Online version in colour.)

Possible Homo sapiens genes, matched automatically to the figure's text: NODAL, MIXL1, ACVR2B, ACVR1B, ACVR1C, CRIPTO, ACVR2A, ACVR1, GSC, FOXH1, EOMES, RHOA, CXCR4, GATA4, SOX17, FOXA2, GSK3B, ID3, ID2, CCND1, CTNNB1, CDH1, SNAI2, IFRD1, FN1, MMP2
